Pathway figure: Current insights into the regulation of programmed cell death by TP53 mutation in cancer
Paper: Current insights into the regulation of programmed cell death by TP53 mutation in cancer. Yali Su, et al. Front Oncol. 2022;12:1023427. PMC9608511, F4
Automatic matches of the figure's words to Homo sapiens gene names (unchecked): SAT1, ADA, GPX4, SLC7A11, SLC3A2, GSR

Caption: The ferroptosis pathway and role of p53 in ferroptosis. p53 can promote iron-dependent cell death via transcriptional inhibition of expression of solute carrier family 7 member 11 (SLC7A11) expression. At the same time, TP53 controls transcription of GPX4 and SLC7A11 via nuclear factor erythroid 2-related factor 2 (NRF2). p53 can also mediate the expression of arachidonate 15-lipoxygenase (ALOX15) by inducing spermidine/spermine N1-acetyltransferase 1 (SAT1), thereby promoting iron-dependent cell death.
